hs3st1l1 (ZFIN:ZDB-GENE-070202-2)
GO-CAM causal activity model. Organism: Danio rerio.

Annotated activities:
- hs3st1l1 acts causally upstream of or within cardiac myofibril assembly [mutant phenotype: PMID 24311987]
- hs3st1l1 acts causally upstream of or within heart contraction [mutant phenotype: PMID 24311987]
- hs3st1l1 acts causally upstream of or within sarcomere organization [mutant phenotype: PMID 24311987]